MNXR138590: Methionine oxidation 2 (spontaneous)

Reaction: L-methionine (R)-S-oxide (MNXM2245) + H2O (WATER) = H2O2 (MNXM732620) + L-methionine (MNXM738804)
Mass and charge balanced.
Compounds:
- L-methionine (R)-S-oxide (MNXM2245; chebi:58773), C5H11NO3S, charge 0, SMILES C[S@@](=O)CC[C@H]([NH3+])C(=O)[O-]
- H2O (WATER; mnx:WATER), H2O, charge 0, SMILES [H]O[H]
- H2O2 (MNXM732620; chebi:16240), H2O2, charge 0, SMILES [H]OO[H]
- L-methionine (MNXM738804; chebi:57844), C5H11NO2S, charge 0, SMILES CSCC[C@H]([NH3+])C(=O)[O-]

The same reaction in each source database:
- BiGG METOX2s (Methionine oxidation 2 (spontaneous)): H2O H2O + L-methionine-R-sulfoxide = Hydrogen peroxide + L-Methionine
- MetaCyc RXN0-7188: L-methionine + hydrogen peroxide => L-methionine-(R)-S-oxide + H2O
- ModelSEED rxn08913 (methionine oxidation 2 (spontaneous); METOX2s): H2O2 + L-Methionine = H2O + L-methionine-R-sulfoxide
- ModelSEED rxn45491: H2O2 + L-Methionine = H2O + L-Methionine (R)-S-oxide
